Organism: Homo sapiens
Category: Metabolite Pathway / Metabolic

## Description
Beta-oxidation is the major degradative pathway for fatty acid esters in humans. Fatty acids and their CoA esters are found throughout the body, playing roles such as components of cellular lipids, regulators of enzymes and membrane channels, ligands for nuclear receptors, precursor molecules for hormones, and signalling molecules. Beta-oxidation occurs in the peroxisomes and mitochondria, the latter of which is depicted here. Whether beta-oxidation starts in the mitochondria or the peroxisome depends on the length of the fatty acid. Medium to long chain fatty acids go directly to the mitochondria, whereas very long chain fatty acids (>22 carbons) may be first metabolized down to octanyl-CoA in the peroxisomes and then transported to the mitochondria for the remainder of the oxidation. Beta-oxidation begins with activation of fatty acids by an acyl-coenzyme A synthetase. ATP is used to produce reactive fatty acyl adenylate that can then react with coenzyme A to produce a fatty acyl-CoA. Short and medium chain fatty acids can enter the mitochondria directly via diffusion where they are activated in the mitochondrial matrix by acyl-coenzyme A synthetases. In the first step of the beta-oxidation cycle, a double bond between C-2 and C-3 is formed, producing a trans-Δ2-enoyl-CoA. This is catalyzed by acyl-CoA-dehydrogenases in the mitochondria, which have forms specific to the different lengths of fatty acids. In the second step, enoyl CoA hydratase hydrates the newly formed double bond between C-2 and C-3, producing an L-beta-hydroxyacyl CoA. Next, L-beta-hydroxyacyl CoA dehydrogenase converts the hydroxyl group into a keto group, producing a beta-ketoacyl CoA. In the fourth and final step, the enzyme beta-ketothiolase cleaves the β-ketoacyl CoA and inserts the thiol group of another CoA between C-2 and C-3, reducing the acyl-CoA by 2 carbons and generating acetyl-CoA. The final two steps also have enzymatic forms specific to short chain fatty acids. Additionally, there is a trifunctional protein complex with enzymatic activity capable of performing all of the final 3 steps (hydratase, dehydrogenase, thiolase) in medium to very long chain fatty acids. This four step cycle repeats, removing 2 carbons from the fatty acid each time until it becomes acetyl-CoA. Acetyl-CoA is necessary for the citric acid cycle, among other cellular processes.

## Proteins
Trifunctional enzyme subunit alpha, mitochondrial (HADHA, P40939); Enoyl-CoA hydratase, mitochondrial (ECHS1, P30084); Medium-chain specific acyl-CoA dehydrogenase, mitochondrial (ACADM, P11310); 3-ketoacyl-CoA thiolase, mitochondrial (ACAA2, P42765); Hydroxyacyl-coenzyme A dehydrogenase, mitochondrial (HADH, Q16836); Acyl-coenzyme A synthetase ACSM1, mitochondrial (ACSM1, Q08AH1); Mitochondrial carnitine/acylcarnitine carrier protein (SLC25A20, O43772); Trifunctional enzyme subunit beta, mitochondrial (HADHB, P55084)

## Metabolites
(2E)-Decenoyl-CoA; (2E)-Dodecenoyl-CoA; (2E)-Octenoyl-CoA; 3-Hydroxydecanoyl-CoA; 3-Hydroxydodecanoyl-CoA; 3-Hydroxyoctanoyl-CoA; 3-Oxodecanoyl-CoA; 3-Oxododecanoyl-CoA; 3-Oxooctanoyl-CoA; Acetyl-CoA; Adenosine monophosphate; Adenosine triphosphate; Coenzyme A; Decanoyl-CoA; Dodecanoic acid; Hexanoyl-CoA; Hydrogen Ion; Lauroyl-CoA; NAD; NADH; Octanoyl-CoA; Pyrophosphate; Reduced electron-transfer flavoprotein; Water; electron-transfer flavoprotein

## Reactions and transport
1. Transport: Dodecanoic acid [Cytosol] => Dodecanoic acid [Mitochondrion]; transporter: Mitochondrial carnitine/acylcarnitine carrier protein (SLC25A20)
2. Coenzyme A + Adenosine triphosphate + Dodecanoic acid => Lauroyl-CoA + Adenosine monophosphate + Pyrophosphate; catalysed by Acyl-coenzyme A synthetase ACSM1, mitochondrial (ACSM1); EC 6.2.1.2; in Mitochondrial Matrix
3. Lauroyl-CoA + electron-transfer flavoprotein => (2E)-Dodecenoyl-CoA + Reduced electron-transfer flavoprotein; catalysed by Medium-chain specific acyl-CoA dehydrogenase, mitochondrial (ACADM); EC 1.3.8.7; in Mitochondrion
4. 3-Hydroxydodecanoyl-CoA [Mitochondrial Matrix] + NAD [Mitochondrial Inner Membrane] <=> 3-Oxododecanoyl-CoA [Mitochondrial Inner Membrane] + NADH [Mitochondrial Matrix] + Hydrogen Ion [Mitochondrial Inner Membrane]; catalysed by Trifunctional enzyme, mitochondrial (HADHB, HADHA) in Mitochondrial Inner Membrane, Hydroxyacyl-coenzyme A dehydrogenase, mitochondrial (HADH) in Mitochondrial Matrix; EC 1.1.1.35
5. Decanoyl-CoA [Mitochondrial Inner Membrane] + Acetyl-CoA [Mitochondrial Matrix] => Coenzyme A [Mitochondrial Inner Membrane] + 3-Oxododecanoyl-CoA [Mitochondrial Inner Membrane]; catalysed by Trifunctional enzyme, mitochondrial (HADHB, HADHA) in Mitochondrial Inner Membrane, 3-ketoacyl-CoA thiolase, mitochondrial (ACAA2) in Mitochondrial Matrix; EC 2.3.1.16
6. NAD [Mitochondrial Inner Membrane] + 3-Hydroxydecanoyl-CoA [Mitochondrial Inner Membrane] <=> 3-Oxodecanoyl-CoA [Mitochondrial Inner Membrane] + NADH [Mitochondrial Matrix] + Hydrogen Ion [Mitochondrial Inner Membrane]; catalysed by Trifunctional enzyme, mitochondrial (HADHB, HADHA) in Mitochondrial Inner Membrane, Hydroxyacyl-coenzyme A dehydrogenase, mitochondrial (HADH) in Mitochondrial Matrix; EC 1.1.1.35
7. 3-Hydroxydecanoyl-CoA [Mitochondrial Inner Membrane] <=> Water [Mitochondrial Matrix] + (2E)-Decenoyl-CoA [Mitochondrial Matrix]; catalysed by Enoyl-CoA hydratase, mitochondrial (ECHS1) in Mitochondrial Matrix, Trifunctional enzyme, mitochondrial (HADHB, HADHA) in Mitochondrial Inner Membrane; EC 4.2.1.17
8. Octanoyl-CoA [Mitochondrial Matrix] + Acetyl-CoA [Mitochondrial Matrix] <=> Coenzyme A [Mitochondrial Inner Membrane] + 3-Oxodecanoyl-CoA [Mitochondrial Inner Membrane]; catalysed by 3-ketoacyl-CoA thiolase, mitochondrial (ACAA2) in Mitochondrial Matrix, Trifunctional enzyme, mitochondrial (HADHB, HADHA) in Mitochondrial Inner Membrane; EC 2.3.1.16
9. 3-Hydroxyoctanoyl-CoA [Mitochondrial Inner Membrane] + NAD [Mitochondrial Inner Membrane] <=> 3-Oxooctanoyl-CoA [Mitochondrial Inner Membrane] + NADH [Mitochondrial Matrix] + Hydrogen Ion [Mitochondrial Inner Membrane]; catalysed by Trifunctional enzyme, mitochondrial (HADHB, HADHA) in Mitochondrial Inner Membrane, Hydroxyacyl-coenzyme A dehydrogenase, mitochondrial (HADH) in Mitochondrial Matrix; EC 1.1.1.35
10. 3-Hydroxyoctanoyl-CoA [Mitochondrial Inner Membrane] <=> Water [Mitochondrial Matrix] + (2E)-Octenoyl-CoA [Mitochondrial Matrix]; catalysed by Enoyl-CoA hydratase, mitochondrial (ECHS1) in Mitochondrial Matrix, Trifunctional enzyme, mitochondrial (HADHB, HADHA) in Mitochondrial Inner Membrane; EC 4.2.1.17
11. Hexanoyl-CoA [Mitochondrial Matrix] + Acetyl-CoA [Mitochondrial Matrix] <=> Coenzyme A [Mitochondrial Inner Membrane] + 3-Oxooctanoyl-CoA [Mitochondrial Inner Membrane]; catalysed by Trifunctional enzyme, mitochondrial (HADHB, HADHA) in Mitochondrial Inner Membrane, 3-ketoacyl-CoA thiolase, mitochondrial (ACAA2) in Mitochondrial Matrix; EC 2.3.1.16
12. 3-Hydroxydodecanoyl-CoA [Mitochondrial Matrix] <=> Water [Mitochondrial Matrix] + (2E)-Dodecenoyl-CoA [Mitochondrial Inner Membrane]; catalysed by Enoyl-CoA hydratase, mitochondrial (ECHS1) in Mitochondrial Matrix, Trifunctional enzyme, mitochondrial (HADHB, HADHA) in Mitochondrial Inner Membrane; EC 4.2.1.17
13. electron-transfer flavoprotein + Octanoyl-CoA => Reduced electron-transfer flavoprotein + (2E)-Octenoyl-CoA; in Mitochondrion
14. electron-transfer flavoprotein + Decanoyl-CoA => (2E)-Decenoyl-CoA + Reduced electron-transfer flavoprotein; catalysed by Medium-chain specific acyl-CoA dehydrogenase, mitochondrial (ACADM); EC 1.3.8.7; in Mitochondrion

## Linked pathways
Fatty Acid Elongation in Mitochondria (SMP0000054) via Dodecanoic acid; Citric Acid Cycle (SMP0000057) via Acetyl-CoA; Mitochondrial Beta-Oxidation of Long Chain Saturated Fatty Acids (SMP0000482) via Lauroyl-CoA; Mitochondrial Beta-Oxidation of Short Chain Saturated Fatty Acids (SMP0000480) via Hexanoyl-CoA; Fatty Acid Biosynthesis (SMP0000456) via Dodecanoic acid

## References
PMID 17028011, PMID 8973539, PMID 8685242, PMID 9399886, PMID 9837782, PMID 14702039, PMID 11470804

Pathway: Mitochondrial Beta-Oxidation of Medium Chain Saturated Fatty Acids (SMP0000481, PW000172)